(GlcNAc)2 (Man)9
KEGG glycan G00374

## Properties
  Mass: 1883.7
  Composition: (GlcNAc)2 (Man)9
  Class: Glycoprotein; N-Glycan

## Comment
  LECTIN:
  wheat germ agglutinin [PMID:12361949]
  LECTIN:
  Con A [PMID:8194071]
  LECTIN:
  DSA [PMID:8194071]

## References
  1  [PMID:7954510] Fu D, Chen L, O'Neill RA. A detailed structural characterization of ribonuclease B oligosaccharides by 1H NMR spectroscopy and mass spectrometry. Carbohydr. Res. 261 (1994) 173-86. 2  [PMID:8194071] Takayanagi T, Kimura A, Chiba S, Ajisaka K. Novel structures of N-linked high-mannose type oligosaccharides containing alpha-D-galactofuranosyl linkages in Aspergillus niger alpha-D-glucosidase. Carbohydr. Res. 256 (1994) 149-58. 3  [PMID:11415447] Guerardel Y, Balanzino L, Maes E, Leroy Y, Coddeville B, Oriol R, Strecker G. The nematode Caenorhabditis elegans synthesizes unusual O-linked glycans: identification of glucose-substituted mucin-type O-glycans and short chondroitin-like oligosaccharides. Biochem. J. 357 (2001) 167-82. 4  [PMID:12270721] Bewley CA, Kiyonaka S, Hamachi I. Site-specific discrimination by cyanovirin-N for alpha-linked trisaccharides comprising the three arms of Man(8) and Man(9). J. Mol. Biol. 322 (2002) 881-9. 5  [PMID:12361949] Cipollo JF, Costello CE, Hirschberg CB. The fine structure of Caenorhabditis elegans N-glycans. J. Biol. Chem. 277 (2002) 49143-57. 6  [PMID:12423885] Olczak M, Watorek W. Processing of N-glycans of two yellow lupin phosphohydrolases during seed maturation and dormancy. Phytochemistry. 61 (2002) 645-55.
